Protoporphyrin-IX biosynthesis in Albidiferax ferrireducens (strain ATCC BAA-621 / DSM 15236 / T118) (Rhodoferax ferrireducens)

Class: Porphyrin-containing compound metabolism

Sub-pathway: 5-aminolevulinate from L-glutamyl-tRNA(Glu)
Step 1 of 2: Glutamyl-tRNA reductase, gene hemA (Rfer_1281), UniProt Q21YY8, EC 1.2.1.70
  (S)-4-amino-5-oxopentanoate + tRNA(Glu) + NADP(+) = L-glutamyl-tRNA(Glu) + NADPH + H(+) [RHEA:12344]
  Function: Catalyzes the NADPH-dependent reduction of glutamyl-tRNA(Glu) to glutamate 1-semialdehyde (GSA).
  Evidence for the pathway: by sequence model
Step 2 of 2: Glutamate-1-semialdehyde 2,1-aminomutase, gene hemL (Rfer_1369), UniProt Q21YQ0, EC 5.4.3.8
  (S)-4-amino-5-oxopentanoate = 5-aminolevulinate [RHEA:14265]
  Cofactors: pyridoxal 5'-phosphate
  Location: Cytoplasm
  Evidence for the pathway: by sequence model

Sub-pathway: coproporphyrinogen-III from 5-aminolevulinate
Step 2 of 4: Porphobilinogen deaminase, gene hemC (Rfer_1715), UniProt Q21XQ9, EC 2.5.1.61
  4 porphobilinogen + H2O = hydroxymethylbilane + 4 NH4(+) [RHEA:13185]
  Cofactors: dipyrromethane
  Evidence for the pathway: by sequence model
Step 4 of 4: Uroporphyrinogen decarboxylase, gene hemE (Rfer_0821), UniProt Q220I2, EC 4.1.1.37
  uroporphyrinogen III + 4 H(+) = coproporphyrinogen III + 4 CO2 [RHEA:19865]
  Location: Cytoplasm
  Function: Catalyzes the decarboxylation of four acetate groups of uroporphyrinogen-III to yield coproporphyrinogen-III.
  Evidence for the pathway: by sequence model
